EC 3.4.24.17: stromelysin 1 (BRENDA) (part 3 of 4)
Reaction: preferential cleavage where P1', P2' and P3' are hydrophobic residues

Chang, Y.W.; Oh, H.C.; Jang, J.Y.; Hwangbo, Y.; Lee, J.W.; Lee, H.J.; Joo, K.R.; Dong, S.H.; Kim, S.S.; Kim, H.J.; Kim, B.H.; Chang, R. IL-1beta and IL-8, matrix metalloproteinase 3, and pepsinogen secretion before and after H. pylori eradication in gastroduodenal phenotypes (2008), Scand. J. Gastroenterol., 43, 1184-1193.
Organisms: Homo sapiens
Protein: Koreans including Helicobacter pylori-infected subjects and Helicobacter pylori-negative controls
Source tissue: gastric mucosa (clinical phenotypes with Helicobacter pylori infection are strongly related to inflammatory cytokines, MMP-3, and pepsinogen secretion)
Names used: Matrix metalloproteinase 3; MMP-3

Phromnoi, K.; Yodkeeree, S.; Anuchapreeda, S.; Limtrakul, P. Inhibition of MMP-3 activity and invasion of the MDA-MB-231 human invasive breast carcinoma cell line by bioflavonoids (2009), Acta Pharmacol. Sin., 30, 1169-1176.
Organisms: Homo sapiens
Substrates and products: casein + H2O -> ? (casein zymography assay)
Inhibitors (-): daidzein; genistein; genistin; kaempferol; the flavonols quercetin and kaempferol have higher anti-invasion potency and higher MMP-3 inhibitory activity than isoflavones genistein, genistin and daidzein, but neither flavonols nor isoflavones have any effect on MMP-3 secretion; quercetin
Function: malfunction (MMP-3 is involved in breast cancer cell invasiveness)
Localisation: extracellular (MMP-3 is secreted)
Source tissue: MDA-MB-231 cell (a human invasive breast carcinoma cell line)
pH optimum: 7.4 (assay at)
Temperature optimum: 37 °C (assay at)
Names used: Matrix metalloproteinase 3; MMP-3

Genevay, S.; Finckh, A.; Mezin, F.; Tessitore, E.; Guerne, P.A. Influence of cytokine inhibitors on concentration and activity of MMP-1 and MMP-3 in disc herniation (2009), Arthritis Res. Ther., 11, R169.
Organisms: Homo sapiens
Metals and ions: Zn2+ (dependent on)
Inhibitors (-): dexamethasone (inhibits active MMP-3, significantly decreases the ratio of active MMP-3 to total MMP-3 activity); interleukin-1 receptor antagonist (inhibits active MMP-3); TNF (inhibits active MMP-3)
Specific activity: basal activity in different subjects, overview
Function: physiological function (MMP-3 is involved in spontaneous resorption of disc herniation after sciatica, overview. MMP-3 appears to play a greater role than MMP-1 in disc herniation resorption)
Expression: down-regulated (interleukin-1Ra, dexamethasone, and TNF significantly decrease levels of all forms of MMP-3)
Source tissue: intervertebral disc
Names used: matrix metalloproteinase-3; MMP-3; stromelysin-1

Lijnen, H.R.; Van Hoef, B.; Rodriguez, J.A.; Paramo, J.A. Stromelysin-2 (MMP-10) deficiency does not affect adipose tissue formation in a mouse model of nutritionally induced obesity (2009), Biochem. Biophys. Res. Commun., 389, 378-381.
Organisms: Mus musculus
Protein: male C57BL/6J mice
Natural substrates and products: MMPs belong to a family of over 20 neutral endopeptidases that are collectively able to cleave all extracellular matrix components as well as many non-extracellular matrix proteins. The stromelysins, MMP-3, MMP-10 and MMP-11, have a domain arrangement similar to that of collagenases, but they do not cleave interstitial collagens
Expression: down-regulated (stromelysin-1 is slightly downregulated in obese adipose tissue compared to non-obese adipose tissue. Expression of MMP-3 mRNA in subcutaneous and gonadal adipose tissue is affected and 3.0-3.7fold reduced by MMP-10 deficiency, but vessel size is not affected)
Source tissue: adipose tissue (subcutaneous and gonadal adipose tissue. Significantly reduced MMP-3 expression in MMP-10-deficient adipose tissues)
Variants: MMP-3-/- mice kept on high fat diet show adipocyte hypertrophy in adipose tissues
Names used: MMP-3; stromelysin-1

Lee, E.J.; Kim, S.Y.; Hyun, J.W.; Min, S.W.; Kim, D.H.; Kim, H.S. Glycitein inhibits glioma cell invasion through down-regulation of MMP-3 and MMP-9 gene expression (2010), Chem. Biol. Interact., 185, 18-24.
Organisms: Homo sapiens
Function: malfunction (MMP-3 is involved in glioma cell invasion, overview); metabolism (NF-kappaB and AP-1 are important transcription factors for MMP-3 gene expression. Glycitein, a bacterial metabolite of the isoflavone glycitin, inhibits glioma cell invasion through downregulation of MMP-3 and MMP-9 gene expression, overview)
Expression: down-regulated (glycitein, i.e. 4',7-dihydroxy-6-methoxyisoflavone, a bacterial metabolite of the isoflavone glycitin, downregulates MMP-3 gene expression by inhibiting the promoter activity of MMP-3)
Localisation: extracellular
Source tissue: astroglioma cell; glioma cell; U-87MG cell (astroglioma cells)
Cloning: NF-kappaB and AP-1 are important transcription factors for MMP-3 gene expression. Glycitein inhibits the promoter activitiy of MMP-3, overview
Names used: MMP-3

Friese, R.S.; Rao, F.; Khandrika, S.; Thomas, B.; Ziegler, M.G.; Schmid-Schoenbein, G.W.; OConnor, D.T. Matrix metalloproteinases: discrete elevations in essential hypertension and hypertensive end-stage renal disease (2009), Clin. Exp. Hypertens., 31, 521-533.
Organisms: Homo sapiens
Localisation: extracellular
Source tissue: plasma (no differences in MMP-3 in the plasma of hypertensive versus normotensive subjects)
Names used: MMP-3

Pfaffen, S.; Hemmerle, T.; Weber, M.; Neri, D. Isolation and characterization of human monoclonal antibodies specific to MMP-1A, MMP-2 and MMP-3 (2010), Exp. Cell Res., 316, 836-847.
Organisms: Mus musculus, Mus musculus Sv129
Protein: Sv129 mice [Mus musculus, Mus musculus Sv129]
Substrates and products: Mca-Pro-Leu-Gly-Leu-Dpa-Ala-Arg-NH2 + H2O -> ? (fluorogenic substrate) [Mus musculus, Mus musculus Sv129]
Metals and ions: Ca2+ [Mus musculus]; Zn2+ (a zinc-containing endopeptidase) [Mus musculus]
Function: malfunction (MMP-3 is strongly expressed in tumor and arthritis specimens) [Mus musculus]
Source tissue: MMP-3 is strongly expressed in tumor and arthritis specimens, expression patterns of MMP-3 in a variety of healthy, cancerous and arthritic murine tissues, overview [Mus musculus]
Variants: generation of specific recombinant human monoclonal antibody SP3, which is specific to the murine MMP-3 catalytic domain [Mus musculus]
Subunits: MMP-3 comprises a signal peptide and a propeptide, a catalytic domain and a hemopexin-like domain [Mus musculus]
pH optimum: 6 (assay at) [Mus musculus]
Cloning: recombinant expression of His-tagged isolated MMP-3 catalytic domain as soluble cytoplasmic protein in Escherichia coli [Mus musculus]
Purification: recombinant His-tagged isolated MMP-3 catalytic domain by nickel affinity chromatography from Escherichia coli [Mus musculus]
Application: analysis (generation of specific recombinant human monoclonal antibody SP3, which may serve as building block for the development of antibody-based therapy strategies in mouse models of pathology) [Mus musculus]
Names used: Matrix metalloproteinase 3 [Mus musculus]; MMP-3 [Mus musculus]

Komosinska-Vassev, K.; Olczyk, P.; Winsz-Szczotka, K.; Kuznik-Trocha, K.; Klimek, K.; Olczyk, K. Age- and gender-dependent changes in connective tissue remodeling: physiological differences in circulating MMP-3, MMP-10, TIMP-1 and TIMP-2 Level (2010), Gerontology, 57, 44-52.
Organisms: Homo sapiens
Inhibitors (-): TIMP-1 (upregulated with age); TIMP-2
Expression: up-regulated (MMP-3 expression is upregulated with age, overview)
Localisation: extracellular
Source tissue: serum (quantitative detection of pro- and active forms of MMP-3 in blood from healthy subjects of both genders and different ages, overview. MMP-3 and TIMP-1 serum levels are age-dependently increased, the relationship between age and MMP-3 serum levels is stronger in men compared to women)
Subunits: x * 57000, pro-MMP-3, SDS-PAGE, x * 45000, mature MMP-3, SDS-PAGE
Molecular weight: 45000 Da (x * 57000, pro-MMP-3, SDS-PAGE, x * 45000, mature MMP-3, SDS-PAGE); 57000 Da (x * 57000, pro-MMP-3, SDS-PAGE, x * 45000, mature MMP-3, SDS-PAGE)
Names used: MMP-3; stromelysin-1

Tuccinardi, T.; Ortore, G.; Santos, M.A.; Marques, S.M.; Nuti, E.; Rossello, A.; Martinelli, A. Multitemplate alignment method for the development of a reliable 3D-QSAR model for the analysis of MMP3 inhibitors (2009), J. Chem. Inf. Model., 49, 1715-1724.
Organisms: Homo sapiens
Substrates and products: Mca-Arg-Pro-Lys-Pro-Val-Glu-Nva-Trp-Arg-Lys(Dnp)-NH2 + H2O -> ? (fluorogenic substrate)
Metals and ions: Ca2+
Inhibitors (-): (1R,2S)-2-((R)-sec-butyl)-N-hydroxy-3-((4-methoxyphenyl)sulfonyl)cyclopropanecarboxamide; (1R,3S)-N-hydroxy-2-((4-methoxyphenyl)sulfonyl)-3-((pyridin-3-yloxy)methyl)cyclopropanecarboxamide; (1R,3S)-N-hydroxy-2-((4-methoxyphenyl)sulfonyl)-3-(5-phenylpentyl)cyclopropanecarboxamide; 1-([[4-(3,4-dimethylphenoxy)phenyl]sulfonyl]methyl)-N-hydroxy-4-(prop-2-yn-1-yl)cyclohexanecarboxamide; 1-acetyl-N-hydroxy-4-[[4-(phenylsulfanyl)phenyl]sulfonyl]piperidine-4-carboxamide; 1-cyclopropyl-N-hydroxy-4-[(4-phenoxyphenyl)sulfonyl]piperidine-4-carboxamide; 1-cyclopropyl-N-hydroxy-4-[[4-(phenylsulfanyl)phenyl]sulfonyl]piperidine-4-carboxamide; 2-[(biphenyl-4-ylsulfonyl)[2-(hydroxyamino)-2-oxoethyl]amino]-N-[2-(4-sulfamoylphenyl)ethyl]acetamide; 2-[[2-(hydroxyamino)-2-oxoethyl][(4-methoxyphenyl)sulfonyl]amino]-N-[2-(4-sulfamoylphenyl)ethyl]acetamide; 2-[[2-(hydroxyamino)-2-oxoethyl][(4-phenoxyphenyl)sulfonyl]amino]-N-[2-(4-sulfamoylphenyl)ethyl]acetamide; 3-(hydroxycarbamoyl)-1-[(4-phenoxybenzoyl)amino]pentyl 2,2-dimethylpropanoate; 3-ethyl-N-hydroxy-1-[(4-methoxyphenyl)sulfonyl]-4,4-dimethylprolinamide; 3-[(4'-cyanobiphenyl-4-yl)oxy]-N-hydroxypropanamide; 3-[(benzyloxy)methyl]-N-hydroxy-1-[(4-methoxyphenyl)sulfonyl]-4,4-dimethylprolinamide; 3-[(benzylsulfanyl)methyl]-N-hydroxy-1-[(4-methoxyphenyl)sulfonyl]-4,4-dimethylprolinamide; 4-(1-benzofuran-2-yl)-N-[(2S)-1-hydroxy-5-(hydroxyamino)-5-oxopentan-2-yl]benzamide; 4-(1-benzofuran-2-yl)-N-[(2S)-2-hydroxy-4-(hydroxyamino)-4-oxobutyl]benzamide; 4-(1-benzofuran-2-yl)-N-[(2S)-4-(hydroxyamino)-2-(methoxymethoxy)-4-oxobutyl]benzamide; 4-(1-benzofuran-2-yl)-N-[(2S)-5-(hydroxyamino)-1-(methoxymethoxy)-5-oxopentan-2-yl]benzamide; 4-(1-benzofuran-2-yl)-N-[(3R)-3-[(benzyloxy)methyl]-4-(hydroxyamino)-4-oxobutyl]benzamide; 4-(1-benzofuran-2-yl)-N-[(3S)-3-hydroxy-4-(hydroxyamino)-4-oxobutyl]benzamide; 4-(1-benzofuran-2-yl)-N-[3-(hydroxycarbamoyl)-6-phenylhexyl]benzamide; 4-(1-benzofuran-2-yl)-N-[3-benzyl-4-(hydroxyamino)-4-oxobutyl]benzamide; 4-(1-benzofuran-2-yl)-N-[4-(hydroxyamino)-4-oxobutyl]benzamide; 4-(hydroxyamino)-3-methyl-4-oxo-1-[(4-phenoxybenzoyl)amino]butyl 2,2-dimethylpropanoate; 4-([[4-(4-chlorophenoxy)phenyl]sulfonyl]methyl)-N-hydroxytetrahydro-2H-pyran-4-carboxamide; 4-([[4-(biphenyl-4-yloxy)phenyl]sulfonyl]methyl)-N-hydroxy-1-(2-phenylethyl)piperidine-4-carboxamide; 4-([[4-(biphenyl-4-yloxy)phenyl]sulfonyl]methyl)-N-hydroxypiperidine-4-carboxamide; 4-[(E)-2-(4-chlorophenyl)ethenyl]-N-[4-(hydroxyamino)-4-oxobutyl]benzamide; 4-[[4-(4-chlorophenoxy)phenyl]sulfonyl]-N-hydroxytetrahydro-2H-pyran-4-carboxamide; benzyl [3-[(biphenyl-4-ylsulfonyl)(propan-2-yloxy)amino]-4-(hydroxyamino)-4-oxobutyl]carbamate; ligand binding, inhibitory potencies, 3D-QSAR modelling, and crystal structures, overview. Usage of multitemplate alignment method for the development of a 3D QSAR model; N-(biphenyl-4-ylsulfonyl)-N-[(2R)-1-(hydroxyamino)-3-methyl-1-oxobutan-2-yl]glycine; N-hydroxy-1-(2-methoxyethyl)-4-[(4-phenoxyphenyl)sulfonyl]piperidine-4-carboxamide; N-hydroxy-1-(2-methoxyethyl)-4-[[4-(phenylsulfanyl)phenyl]sulfonyl]piperidine-4-carboxamide; N-hydroxy-1-methyl-4-[[4-(phenylsulfanyl)phenyl]sulfonyl]piperidine-4-carboxamide; N-hydroxy-1-[(4-methoxyphenyl)sulfonyl]-4,4-dimethyl-3-[[(2-phenylethyl)sulfanyl]methyl]prolinamide; N-hydroxy-1-[(methylsulfonyl)oxy]-4-[[4-(phenylsulfanyl)phenyl]sulfonyl]piperidine-4-carboxamide; N-hydroxy-1-[[(4-phenoxyphenyl)sulfonyl]methyl]-4-(prop-2-yn-1-yl)cyclohexanecarboxamide; N-hydroxy-3-(hydroxymethyl)-1-[(4-methoxyphenyl)sulfonyl]-4,4-dimethylprolinamide; N-hydroxy-3-[(1R)-1-hydroxy-2-(phenylsulfanyl)ethyl]-1-[(4-methoxyphenyl)sulfonyl]-4,4-dimethylprolinamide; N-hydroxy-3-[(1S)-1-hydroxy-2-(phenylsulfanyl)ethyl]-1-[(4-methoxyphenyl)sulfonyl]-4,4-dimethylprolinamide; N-hydroxy-3-[[(4-methoxybenzyl)sulfanyl]methyl]-1-[(4-methoxyphenyl)sulfonyl]-4,4-dimethylprolinamide; N-hydroxy-4-[(4-phenoxyphenyl)sulfonyl]-1-(prop-2-yn-1-yl)piperidine-4-carboxamide; N-hydroxy-4-[(4-phenoxyphenyl)sulfonyl]piperidine-4-carboxamide
Inhibitors (-): N-hydroxy-4-[[(4-phenoxyphenyl)sulfonyl]methyl]-1-(2-phenylethyl)piperidine-4-carboxamide; N-hydroxy-4-[[4-(phenylsulfanyl)phenyl]sulfonyl]-1-(prop-2-en-1-yl)piperidine-4-carboxamide; N-hydroxy-N2-[(4-methoxyphenyl)sulfonyl]-N2-(2-methylpropyl)phenyl-D-methioninamide; N-[(2R)-1-(hydroxyamino)-3-methyl-1-oxobutan-2-yl]-N-[(4-methoxyphenyl)sulfonyl]glycine; N-[(2R)-1-(hydroxyamino)-3-methyl-1-oxobutan-2-yl]-N-[(4-phenoxyphenyl)sulfonyl]glycine; N-[1-(ethoxymethoxy)-3-(hydroxycarbamoyl)pentyl]-4-phenoxybenzamide; N-[1-(ethoxymethoxy)-4-(hydroxyamino)-3-methyl-4-oxobutyl]-4-phenoxybenzamide; N-[1-hydroxy-4-(hydroxyamino)-3-methyl-4-oxobutyl]-4-phenoxybenzamide; N-[3-(hydroxycarbamoyl)-1-[(2-methoxyethoxy)methoxy]pentyl]-4-phenoxybenzamide; N-[4-(hydroxyamino)-1-[(2-methoxyethoxy)methoxy]-3-methyl-4-oxobutyl]-4-phenoxybenzamide; N-[4-(hydroxyamino)-3-methyl-4-oxobutyl]-4-phenoxybenzamide; N-[4-(hydroxyamino)-4-oxobutyl]-4-phenoxybenzamide; N-[4-(hydroxyamino)-4-oxobutyl]-4-[(E)-2-(4-hydroxyphenyl)ethenyl]benzamide; N-[4-(hydroxyamino)-4-oxobutyl]-4-[(E)-2-(4-methoxyphenyl)ethenyl]benzamide; N-[4-(hydroxycarbamoyl)-1-(methoxymethoxy)-5,5-dimethylhexan-2-yl]-4-phenoxybenzamide; N-[4-(hydroxycarbamoyl)-1-(methoxymethoxy)-7,7-dimethyl-6-oxooctan-2-yl]-4-phenoxybenzamide; N-[4-(hydroxycarbamoyl)-1-(methoxymethoxy)hept-6-en-2-yl]-4-phenoxybenzamide; N-[4-(hydroxycarbamoyl)-1-(methoxymethoxy)heptan-2-yl]-4-phenoxybenzamide; N-[4-(hydroxycarbamoyl)-1-(methoxymethoxy)hexan-2-yl]-4-phenoxybenzamide; N-[4-(hydroxycarbamoyl)-1-(methoxymethoxy)octan-2-yl]-4-phenoxybenzamide; N-[4-hydroxy-5-(hydroxyamino)-1-(methoxymethoxy)-5-oxopentan-2-yl]-4-phenoxybenzamide; N-[5-(hydroxyamino)-1-(methoxymethoxy)-4-(naphthalen-1-ylmethyl)-5-oxopentan-2-yl]-4-phenoxybenzamide; N-[5-(hydroxyamino)-1-(methoxymethoxy)-4-methyl-5-oxopentan-2-yl]-4-phenoxybenzamide; N-[5-(hydroxyamino)-1-(methoxymethoxy)-5-oxo-4-(1l4-thiopyran-1-yl)pentan-2-yl]-4-phenoxybenzamide; N-[5-(hydroxyamino)-1-(methoxymethoxy)-5-oxo-4-(pyridin-2-ylmethyl)pentan-2-yl]-4-phenoxybenzamide; N-[5-(hydroxyamino)-1-(methoxymethoxy)-5-oxo-4-(pyridin-3-ylmethyl)pentan-2-yl]-4-phenoxybenzamide; N-[5-(hydroxyamino)-1-(methoxymethoxy)-5-oxo-4-(pyridin-4-ylmethyl)pentan-2-yl]-4-phenoxybenzamide; N-[5-(hydroxyamino)-1-(methoxymethoxy)-5-oxopentan-2-yl]-4-phenoxybenzamide; N2-(biphenyl-4-ylsulfonyl)-N-hydroxy-N2-(propan-2-yloxy)glycinamide; N2-(biphenyl-4-ylsulfonyl)-N-hydroxy-N2-(propan-2-yloxy)valinamide
IC50: 0.0000012 mM for N-[5-(hydroxyamino)-1-(methoxymethoxy)-5-oxo-4-(pyridin-2-ylmethyl)pentan-2-yl]-4-phenoxybenzamide (pH 7.5, 25°C); 0.0000061 mM for 2-[[2-(hydroxyamino)-2-oxoethyl][(4-phenoxyphenyl)sulfonyl]amino]-N-[2-(4-sulfamoylphenyl)ethyl]acetamide (pH 7.5, 25°C); 0.0000067 mM for N-[(2R)-1-(hydroxyamino)-3-methyl-1-oxobutan-2-yl]-N-[(4-phenoxyphenyl)sulfonyl]glycine (pH 7.5, 25°C); 0.00002 mM for N-[4-(hydroxycarbamoyl)-1-(methoxymethoxy)-7,7-dimethyl-6-oxooctan-2-yl]-4-phenoxybenzamide (pH 7.5, 25°C); 0.0000372 mM for N-[5-(hydroxyamino)-1-(methoxymethoxy)-4-methyl-5-oxopentan-2-yl]-4-phenoxybenzamide (pH 7.5, 25°C); 0.000127 mM for N-(biphenyl-4-ylsulfonyl)-N-[(2R)-1-(hydroxyamino)-3-methyl-1-oxobutan-2-yl]glycine (pH 7.5, 25°C); 0.00014 mM for 2-[[2-(hydroxyamino)-2-oxoethyl][(4-methoxyphenyl)sulfonyl]amino]-N-[2-(4-sulfamoylphenyl)ethyl]acetamide (pH 7.5, 25°C); 0.000163 mM for N-hydroxy-3-(hydroxymethyl)-1-[(4-methoxyphenyl)sulfonyl]-4,4-dimethylprolinamide (pH 7.5, 25°C); 0.000182 mM for N-[(2R)-1-(hydroxyamino)-3-methyl-1-oxobutan-2-yl]-N-[(4-methoxyphenyl)sulfonyl]glycine (pH 7.5, 25°C); 0.00043 mM for 2-[(biphenyl-4-ylsulfonyl)[2-(hydroxyamino)-2-oxoethyl]amino]-N-[2-(4-sulfamoylphenyl)ethyl]acetamide (pH 7.5, 25°C); 0.00138 mM for N-[5-(hydroxyamino)-1-(methoxymethoxy)-5-oxopentan-2-yl]-4-phenoxybenzamide (pH 7.5, 25°C)
Source tissue: commercial preparation (recombinant enzyme)
pH optimum: 7.5 (assay at)
Temperature optimum: 25 °C (assay at)
Names used: MMP3

Green, J.A.; Elkington, P.T.; Pennington, C.J.; Roncaroli, F.; Dholakia, S.; Moores, R.C.; Bullen, A.; Porter, J.C.; Agranoff, D.; Edwards, D.R.; Friedland, J.S. Mycobacterium tuberculosis upregulates microglial matrix metalloproteinase-1 and -3 expression and secretion via NF-kappaB- and activator protein-1-dependent monocyte networks (2010), J. Immunol., 184, 6492-6503.
Organisms: Homo sapiens
Substrates and products: casein + H2O -> ? (casein zymography assay method)
Inhibitors (-): TIMP-1 (determination in cell culture medium); TIMP-2 (determination in cell culture medium)
Function: physiological function (inflammatory tissue destruction is central to pathology in cerebral tuberculosis with microglial-derived matrix metalloproteinases playing a key role in driving such damage)
Expression: down-regulated (dexamethasone suppression of MMP-3 gene expression); up-regulated (TNF-alpha and interleukin-1beta act synergistically to drive MMP-3 secretion. NF-kappaB and AP-1 c-Jun/FosB heterodimers regulate CoMTb-induced MMP-3 secretion. NF-kappaB p65 and AP-1 c-Jun subunits are upregulated in biopsy granulomas from patients with cerebral tuberculosis. CoMTb upregulates MMP-3 gene expression and secretion in microglia)
Localisation: extracellular (the enzyme is secreted, determination of MMP-3 in cell culture medium)
Source tissue: brain (in the center of granulomas); cell culture; central nervous system; microglia; monocyte
pH optimum: 7.6 (assay at)
Temperature optimum: 37 °C (assay at)
Names used: matrix metalloproteinase-3; MMP-3

Zeldich, E.; Koren, R.; Dard, M.; Weinberg, E.; Weinreb, M.; Nemcovsky, C.E. Enamel matrix derivative induces the expression of tissue inhibitor of matrix metalloproteinase-3 in human gingival fibroblasts via extracellular signal-regulated kinase (2010), J. Periodontal Res., 45, 200-206.
Organisms: Homo sapiens
Natural substrates and products: matrix metalloproteinases are endopeptidases capable of cleaving various components of extracellular matrix
Metals and ions: Zn2+ (dependent on)
Inhibitors (-): TIMP-1 (no apparent regulation of the expression of TIMP-1 by either tumor necrosis factor or enamel matrix derivative); TIMP-3 (is induced by enamel matrix derivative)
Function: physiological function (periodontal disease is characterized by increased expression and activity of matrix metalloproteinases and insufficient expression/activity of their inhibitors, tissue inhibitors of matrix metalloproteinases, TIMPs. This altered MMPTIMP balance results in progressive destruction of gingival and periodontal extracellular matrix)
Expression: up-regulated (MMP-3 is induced in gingival fibroblasts in response to inflammatory cytokines, such as TNF and interleukin-1)
Source tissue: fibroblast (gingival, gingival fibroblasts produce MMP-3 in response to inflammatory cytokines, such as TNF and interleukin-1); gingiva (connective tissue); MMP-3 expression analysis in gingival tissue, overview
Names used: matrix metalloproteinase-3; MMP-3

Mun, S.H.; Kim, H.S.; Kim, J.W.; Ko, N.Y.; Kim, D.K.; Lee, B.Y.; Kim, B.; Won, H.S.; Shin, H.S.; Han, J.W.; Lee, H.Y.; Kim, Y.M.; Choi, W.S. Oral administration of curcumin suppresses production of matrix metalloproteinase (MMP)-1 and MMP-3 to ameliorate collagen-induced arthritis: inhibition of the PKCdelta/JNK/c-Jun pathway (2009), J. Pharmacol. Sci., 111, 13-21.
Organisms: Homo sapiens, Mus musculus, Mus musculus DBA/1J
Protein: DBA/1J mice [Mus musculus, Mus musculus DBA/1J]
Expression: down-regulated (expression of MMP-3 in cartilages and synovial tissues is suppressed by the treatment of curcumin and indomethacin. Production of MMP-3 is inhibited by curcumin in tumor necrosis factor-alpha-stimulated rheumatoid arthritis fibroblast-like synoviocytes and chondrocytes in a dose-dependent manner putatively through the inhibition of PKCdelta and the JNK/c-Jun signaling pathway, overview) [Homo sapiens]; down-regulated (production of MMP-3 is inhibited by curcumin in collagen-induced arthritis hind paw sections in a dose-dependent manner putatively through the inhibition of PKCdelta and the JNK/c-Jun signaling pathway, overview) [Mus musculus]; up-regulated (TNF-alpha and IL-1beta stimulate production of MMPs through the activation of mitogen-activated protein kinases, NF-kappaB and AP-1) [Homo sapiens]
Localisation: extracellular (the enzyme is secreted) [Mus musculus, Homo sapiens]
Source tissue: cartilage [Homo sapiens]; chondrocyte [Homo sapiens]; paw (collagen-induced arthritis hind paw sections as a model of human rheumatoid arthritis) [Mus musculus]; SW-1353 cell (a human chondrosarcoma cell line) [Homo sapiens]; synovial tissue [Homo sapiens]; synoviocyte (fibroblast-like, from rheumatoid arthritis patients) [Homo sapiens]
Names used: matrix metalloproteinase-3 [Mus musculus, Homo sapiens]; MMP-3 [Mus musculus, Homo sapiens]

Cuadrado, E.; Rosell, A.; Penalba, A.; Slevin, M.; Alvarez-Sabin, J.; Ortega-Aznar, A.; Montaner, J. Vascular MMP-9/TIMP-2 and neuronal MMP-10 up-regulation in human brain after stroke: a combined laser microdissection and protein array study (2009), J. Proteome Res., 8, 3191-3197.
Organisms: Homo sapiens
Inhibitors (-): TIMP-1 (TIMP-1 from brain is upregulated in in the infarcted tissue compared to healthy control areas, overview); TIMP-2 (highly produced in brain microvessels)
Expression: up-regulated (MMP-3 is upregulated after stroke in brain in the infarcted tissue compared to healthy control areas, overview)
Localisation: extracellular (the enzyme is secreted)
Source tissue: brain (MMP-3 is upregulated in the infarcted tissue compared to healthy control areas); selective cell-dependent MMP secretion
Names used: MMP-3

Husslein, H.; Haider, S.; Meinhardt, G.; Prast, J.; Sonderegger, S.; Knoefler, M. Expression, regulation and functional characterization of matrix metalloproteinase-3 of human trophoblast (2009), Placenta, 30, 284-291.
Organisms: Homo sapiens
Metals and ions: Zn2+ (dependent on)
Activators (+): p-aminophenylmercuric acetate (i.e. APMA, initiates an MMP-3 autocatalytic mechanism by disturbing the interaction of zinc with a critical cysteine residue)
Function: malfunction (reduced MMP-3 expression in invasive trophoblasts of patients with severe preeclampsia); physiological function (in addition to the decidua, MMP-3 of trophoblasts may contribute to the regulation of the IGF system by degrading IGFBP-1)
Expression: down-regulated (reduced MMP-3 expression in invasive trophoblasts of patients with severe preeclampsia); up-regulated (MMP-3 is induced by interleukin-1beta, which, despite its effects on MMP-3 expression, fails to significantly alter invasion of SGHPL-4 cells through Matrigel-coated transwells)
Localisation: extracellular (active MMP-3 is secreted); invasive trophoblast cell models secrete bioactive MMP-3
Source tissue: fibroblast (decidual); comparison of basal and interleukin-1beta-dependent MMP-3 expression in SGHPL-4 cells and decidual fibroblasts, overview; placenta (distribution and activity of MMP-3 in placenta, overview); SGHPL-4 cell (trophoblatsic cell line); trophoblast (pro- and active form of MMP-3 are predominantly expressed in purified first trimester villous trophoblasts, in invasive cytotrophoblasts of differentiating explant cultures and in trophoblastic SGHPL-4 cells. Reduced MMP-3 expression in invasive trophoblasts of patients with severe preeclampsia)
Post-translational modification: proteolytic modification (pro-MMP-3 autoactivates to mature MMP-3, initiated by p-aminophenylmercuric acetate)
Names used: matrix metalloproteinase-3; MMP-3

Johnson, J.L.; Dwivedi, A.; Somerville, M.; George, S.J.; Newby, A.C. Matrix metalloproteinase (MMP)-3 activates MMP-9 mediated vascular smooth muscle cell migration and neointima formation in mice (2011), Arterioscler. Thromb. Vasc. Biol., 31, e35-e44.
Organisms: Mus musculus
Function: malfunction (knockout of MMP-3 attenuates vascular smooth muscle cell migration through reduced MMP-9 activation); physiological function (MMP-3 participates in intimal hyperplasia in a mouse carotid artery ligation model and contributes to vessel remodeling)
Names used: MMP-3

Howe, N.; Ceruso, M.; Spink, E.; Malthouse, J.P. pH stability of the stromelysin-1 catalytic domain and its mechanism of interaction with a glyoxal inhibitor (2011), Biochim. Biophys. Acta, 1814, 1394-1403.
Organisms: Escherichia coli
Substrates and products: acetyl-Pro-Leu-Gly-[2-mercapto-4-methyl-pentanoyl]-Leu-Gly-OC2H5 + H2O -> ?; Mca-Arg-Pro-Lys-Pro-Val-Glu-Nva-Trp-Arg-Lys (Dnp) + H2O -> ?
Inhibitors (-): (betaR)-beta-[[[(1S)-1-[[[(1S)-2-methoxy-1-phenylethyl]amino]carbonyl]-2,2-dimethylpropyl]amino]carbonyl]-2-methyl-[1,1'-biphenyl]-4-hexanoic acid (UK-370106-COOH, potent inhibitor); UK-370106-COCHO (glyoxal inhibitor, created by conversion of the carboxylate group of UK-370106-COOH to a glyoxal group. At pH 5.5-6.5 the glyoxal inhibitor is a potent inhibitor of stromelysin-1)
Ki: 0.001 mM for UK-370106-COCHO (pH 5.5-6.5, 25°C); 0.0107 mM for UK-370106-COCHO (pH 7.56, 37°C); 0.0188 mM for UK-370106-COCHO (pH 7.56, 25°C)
KM: 0.395 mM for acetyl-Pro-Leu-Gly-[2-mercapto-4-methyl-pentanoyl]-Leu-Gly-OC2H5 (pH 6.0, 25°C, catalytic domain (residues 83-247))
kcat/KM: 2.6 mM-1 s-1 for acetyl-Pro-Leu-Gly-[2-mercapto-4-methyl-pentanoyl]-Leu-Gly-OC2H5 (pH 6.0, 25°C, catalytic domain (residues 83-247))
Variants: catalytic domain (residues 83-247) are used in this study
pH optimum: 6 (assay at)
Temperature optimum: 25 °C (assay at)
pH stability: 4.5 (at pHs 4.5 and 10.0 irreversible denaturation is biphasic); 5 (at pHs 5.0 and 9.0 there is exponential irreversible denaturation with half lives of 38 and 68 min, respectively); 6.8-8.4 (stable for at least 16 h at pHs 6.0-8.4); 9 (at pHs 5.0 and 9.0 there is exponential irreversible denaturation with half lives of 38 and 68 min, respectively); 10 (at pHs 4.5 and 10.0 irreversible denaturation is biphasic)
Purification: purified from Escherichia coli
Names used: stromelysin-1 (catalytic domain (residues 83-247) are used in this study)

Ceruso, M.; Howe, N.; Malthouse, J.P. Mechanism of the binding of Z-L-tryptophan and Z-L-phenylalanine to thermolysin and stromelysin-1 in aqueous solutions (2012), Biochim. Biophys. Acta, 1824, 303-310.
Organisms: Homo sapiens
Protein: MMP3 (P08254)
Metals and ions: Co2+ (the active site zinc atom of stromelysin-1 is replaced by cobalt); Zn2+ (metalloprotease)
Inhibitors (-): Z-L-tryptophan (inhibits full length stromelysin_1-477 and truncated stromelysin_100-264, enzyme binding structure and kinetics, chemical shift of the carboxylate carbon upon enzyme binding, overview. The tryptophan side chain can bind in the S1 specificity site of stromelysin with the tryptophan alpha carboxylate group coordinated to the active site zinc atom)
Ki: 0.0063 mM for Z-L-tryptophan (pH 6.0, 25°C, recombinant full-length enzyme stromelysin1-477, enzyme contains Zn2+); 0.021 mM for Z-L-tryptophan (pH 6.0, 25°C, recombinant truncated enzyme stromelysin1-264, enzyme contains Zn2+); 0.03 mM for Z-L-tryptophan (pH 6.0, 25°C, recombinant truncated enzyme stromelysin1-264, enzyme contains Co2+); 0.034 mM for Z-L-tryptophan (pH 5.0, 25°C, recombinant truncated enzyme stromelysin1-264, enzyme contains Zn2+); 0.052 mM for Z-L-tryptophan (pH 7.1, 25°C, recombinant truncated enzyme stromelysin1-264, enzyme contains Zn2+)
Function: the stromelysin-1 catalytic domain comprises residues 83-247
pH optimum: 6
Temperature optimum: 25 °C (assay at)
Names used: stromelysin-1

Liang, X.; Arunima, A.; Zhao, Y.; Bhaskaran, R.; Shende, A.; Byrne, T.S.; Fleeks, J.; Palmier, M.O.; Van Doren, S.R. Apparent tradeoff of higher activity in MMP-12 for enhanced stability and flexibility in MMP-3 (2010), Biophys. J., 99, 273-283.
Organisms: Homo sapiens
Substrates and products: DQ-collagen I + H2O -> ?; DQ-collagen IV + H2O -> ?; elastin fELN-125 + H2O -> ?; FS-6 + H2O -> ?; triple helical peptide alpha1(V) + H2O -> ? (collagen V fibrils)
kcat/KM: 0.048 mM-1 s-1 for triple helical peptide alpha1(V) (pH 7.5, 25°C, value below); 0.11 mM-1 s-1 for DQ-collagen IV (pH 7.5, 25°C); 0.83 mM-1 s-1 for elastin fELN-125 (pH 7.5, 25°C); 14.04 mM-1 s-1 for DQ-collagen I (pH 7.5, 25°C); 20.63 mM-1 s-1 for FS-6 (pH 7.5, 25°C)
Variants: E219A (NMR studies used MMP-12 preserved by E219A substitution of the general base)
Stability: catalytic domain of MMP-12 exhibits higher activity, more rigidity of its backbone, and lower folding stability than its counterpart of theMMP-3 catalytic domain that has more internal motions throughout
Names used: MMP-3

Segueni, N.; Magid, A.A.; Decarme, M.; Rhouati, S.; Lahouel, M.; Antonicelli, F.; Lavaud, C.; Hornebeck, W. Inhibition of stromelysin-1 by caffeic acid derivatives from a propolis sample from Algeria (2011), Planta Med., 77, 999-1004.
Organisms: Homo sapiens
Substrates and products: 6-[(7-nitro-2,1,3-benzoxadiazol-4-yl)amino]hexanoy-L-Arg-L-Pro-L-Lys-L-Pro-L-Leu-L-Ala-L-Nva-L-Trp-L-Lys(7-dimethylaminocoumarin-4-yl)-NH2 + H2O -> ?
Inhibitors (-): butanolic extract of propolis sample; chicoric acid
IC50: 0.00063 mM for chicoric acid (pH and temperature not specified in the publication)
Names used: MMP-3; stromelysin-1

Kundu, P.; De, R.; Pal, I.; Mukhopadhyay, A.; Saha, D.; Swarnakar, S. Curcumin alleviates matrix metalloproteinase-3 and -9 activities during eradication of Helicobacter pylori infection in cultured cells and mice (2011), PLoS ONE, 6, e16306.
Organisms: Homo sapiens, Mus musculus
Inhibitors (-): curcumin (curcumin dose dependently suppresses MMP-3 and-9 activity during eradication of Helicobacter pylori from infected mice) [Mus musculus]
Expression: down-regulated (Curcumin dose dependently suppresses MMP-3 and -9 expression in Helicobacter pylori infected human gastric epithelial cells) [Homo sapiens]; down-regulated (Curcumin dose dependently suppresses MMP-3 and -9 expression in Helicobacter pylori infected mouse gastric tissues) [Mus musculus]
Source tissue: epithelial cell (gastric epithelial cell) [Homo sapiens]; gastric epithelium [Mus musculus]
Names used: MMP-3 [Mus musculus, Homo sapiens]

Soliman, E.; Labib, W.; El-Tantawi, G.; Hamimy, A.; Alhadidy, A.; Aldawoudy, A. Role of matrix metalloproteinase-3 (MMP-3) and magnetic resonance imaging of sacroiliitis in assessing disease activity in ankylosing spondylitis (2011), Rheumatol. Int., 32, 1711-1720.
Organisms: Homo sapiens
Expression: up-regulated (serum MMP-3 is significantly elevated in ankylosing spondylitis patients with active disease)
Source tissue: serum (serum MMP-3 is significantly elevated in ankylosing spondylitis patients with active disease)
Application: medicine (serum MMP-3 is significantly elevated in ankylosing spondylitis patients with active disease)
Names used: MMP-3

Kim, E.M.; Shin, E.J.; Lee, J.A.; Son, H.J.; Choi, D.H.; Han, J.M.; Hwang, O. Caspase-9 activation and Apaf-1 cleavage by MMP-3 (2014), Biochem. Biophys. Res. Commun., 453, 563-568.
Organisms: Homo sapiens
Protein: MMP3 (P08254)
Natural substrates and products: cytosolic protein Apaf-1 + H2O -> ?; pro-caspase-9 + H2O -> active caspase-9 + caspase-9 propeptide (activation)
Substrates and products: cytosolic protein Apaf-1 + H2O -> ? (the 130 kD full-length Apaf-1 is truncated to about 37 kD and 20 kD proteins); pro-caspase-9 + H2O -> active caspase-9 + caspase-9 propeptide (an additional cytosolic protein, possibly Apaf-1, is required for activation, rat substrate)
Activators (+): cytosolic protein Apaf-1
Function: physiological function (the enzyme can act inside the cell to trigger apoptosis in response to various cell stresses in dopaminergic neuronal cells. Enzyme MMP-3 activity leads to caspase-3 activation in apoptotic signaling acting upstream of caspase-9. The enzyme MMP-3 is required for the cleavage of procaspase-9 to the enzymatically active caspase-9)
Localisation: intracellular
Source tissue: CATH.a cell; neuronal cell
Variants: E219A (site-directed mutagenesis, catalytically inactive mutant); overexpression of wild-type MMP-3 results in an increase in the 35 kD caspase-9 accompanied by increased caspase-9 enzymatic activity, while overexpression of mutant E219A cDNA that produces enzymatically inactive MMP-3, yields no apparent change
Names used: matrix metalloprotease-3; MMP-3